Organism: Homo sapiens
Specific function: Transcriptional coactivator of the p300/CBP-mediated transcription complex. Acts as a bridge, linking TFAP2 transcription factors and the p300/CBP transcriptional coactivator complex in order to stimulate TFAP2-mediated transcriptional activation. Positively regulates TGF-beta signaling through its association with the SMAD/p300/CBP-mediated transcriptional coactivator complex. Stimulates the peroxisome proliferator-activated receptors PPARA transcriptional activity. Enhances estrogen-dependent transactivation mediated by estrogen receptors. Acts also as a transcriptional corepressor; interferes with the binding of the transcription factors HIF1A or STAT2 and the p300/CBP transcriptional coactivator complex. Participates in sex determination and early gonad development by stimulating transcription activation of SRY. Plays a role in controlling left-right patterning during embryogenesis; potentiates transcriptional activation of NODAL-mediated gene transcription in the left lateral plate mesoderm (LPM). Plays an essential role in differentiation of the adrenal cortex from the adrenogonadal primordium (AGP); stimulates WT1-mediated transcription activation thereby up-regulating the nuclear hormone receptor NR5A1 promoter activity. Associates with chromatin to the PITX2 P1 promoter region.
Domains: CITED (PF04487)

Associated metabolites:
TGF-beta

Pathways:
Mitophagy - animal (map04137)

Gene Ontology:
Biological process: liver development; cell differentiation; negative regulation of cell migration; cell proliferation; response to hypoxia; positive regulation of gene expression; determination of left/right symmetry; heart development; negative regulation of transcription, DNA-dependent; positive regulation of transcription, DNA-dependent; negative regulation of transcription from RNA polymerase II promoter; response to estrogen stimulus; negative regulation of apoptotic process; positive regulation of transcription from RNA polymerase II promoter; ventricular septum morphogenesis; outflow tract morphogenesis; positive regulation of cell cycle; negative regulation of transcription from RNA polymerase II promoter in response to hypoxia; negative regulation of gene expression; left/right pattern formation; response to fluid shear stress; positive regulation of peroxisome proliferator activated receptor signaling pathway; sex determination; left/right axis specification; positive regulation of cell-cell adhesion; spleen development; positive regulation of transforming growth factor beta receptor signaling pathway; adrenal cortex formation; embryonic heart tube left/right pattern formation; nodal signaling pathway involved in determination of lateral mesoderm left/right asymmetry; positive regulation of male gonad development; regulation of animal organ formation
Cellular component: cytoplasm; nucleus; nucleoplasm; chromatin; protein-containing complex
Molecular function: transcription coactivator activity; chromatin binding; transcription corepressor activity; protein domain specific binding; histone acetyltransferase binding; LBD domain binding

References:
PMID 14574404, PMID 15489334, PMID 8901575, PMID 11581164, PMID 10552932, PMID 9887100, PMID 11694877, PMID 12586840, PMID 15051727, PMID 12778114, PMID 14594809, PMID 16287139

Protein: Cbp/p300-interacting transactivator 2 (gene CITED2, UniProt Q99967, HMDBP14508); also called MSG-related protein 1, P35srj, MRG-1